Caption: Mitochondrial function in healthy kidneys. Mitochondrial fatty acid β-oxidation (FAO) is the preferred pathway to generate ATP in kidney tubules. Fatty acids are converted in acyl-CoA in cytosol; they are conjugated with carnitine in the outer mitochondrial membrane (OMM) by carnitine palmitoyl-transferase 1A (CPT1A) to cross the inner mitochondrial membrane (IMM). In the mitochondrial matrix, acyl-carnitine is reconverted to acyl-CoA, and it enters the tricarboxylic acid (TCA) cycle. Reduced nicotinamide adenine dinucleotide (NADH2) and reduced flavin adenine dinucleotide (FADH2) generated by FAO and by the TCA cycle deposit their electrons into the electron transport chain (ETC). Electrons released by the ETC react with oxygen to form superoxide anion (O2−), which is converted to hydrogen peroxide (H2O2) by superoxidase dismutase 2 (SOD2). H2O2 can be reduced to water by antioxidant enzymes such as catalase and glutathione peroxidases (GPXs).
Paper: Tubular Mitochondrial Dysfunction, Oxidative Stress, and Progression of Chronic Kidney Disease. Miguel Fontecha-Barriuso, et al. Antioxidants (Basel). 2022 Jul;11(7):1356. PMC9311633, F1
Pathway figure: Tubular Mitochondrial Dysfunction, Oxidative Stress, and Progression of Chronic Kidney Disease
